Causal activity model. Organism: Mus musculus.

1. activity of Frmpd1 [mutant phenotype: PMID 36787362]
   occurs in: retinal rod cell [PMID 36787362]
   is causally upstream of or within chemical synaptic transmission [mutant phenotype: PMID 36787362]
2. activity of Frmpd1 [mutant phenotype: PMID 36787362]
   occurs in: retinal rod cell [PMID 36787362]
   is causally upstream of or within light adaption [mutant phenotype: PMID 36787362]
3. activity of Frmpd1 [mutant phenotype: PMID 36787362]
   is causally upstream of or within step 4 (protein transport) [mutant phenotype: PMID 36787362]
4. protein transport
   from the synapse back to outer segments in the dark transducin
5. activity of Frmpd1 [mutant phenotype: PMID 36787362]
   is causally upstream of or within response to light intensity [mutant phenotype: PMID 36787362]
6. activity of Gpsm2 [mutant phenotype: PMID 36787362]
   is causally upstream of or within response to light intensity [mutant phenotype: PMID 36787362]
7. protein binding, enabled by Frmpd1 [physical interaction: PMID 36787362]
8. protein binding, enabled by Gpsm2 [physical interaction: PMID 36787362]

Gene products: Frmpd1, Gpsm2

Model: Frmpd1, Gpsm2 mouse PMID:36787362